carotenoid 1,2-hydratase
Rhea reaction RHEA:31607

Enzyme classification: EC 4.2.1.131, carotenoid 1,2-hydratase
Equation: rhodopin = all-trans-lycopene + H2O
Left side:
- rhodopin: CHEBI:35331; formula C40H58O, charge 0; SMILES CC(C)=CCC/C(C)=C/C=C/C(C)=C/C=C/C(C)=C/C=C/C=C(C)/C=C/C=C(C)/C=C/C=C(\C)CCCC(C)(C)O
Right side:
- all-trans-lycopene [lycopene]: CHEBI:15948; formula C40H56, charge 0; SMILES CC(C)=CCC/C(C)=C/C=C/C(C)=C/C=C/C(C)=C/C=C/C=C(C)/C=C/C=C(C)/C=C/C=C(\C)CCC=C(C)C
- H2O [water]: CHEBI:15377; formula H2O, charge 0; SMILES O
Reaction SMILES (left to right): CC(C)=CCC/C(C)=C/C=C/C(C)=C/C=C/C(C)=C/C=C/C=C(C)/C=C/C=C(C)/C=C/C=C(\C)CCCC(C)(C)O>>CC(C)=CCC/C(C)=C/C=C/C(C)=C/C=C/C(C)=C/C=C/C=C(C)/C=C/C=C(C)/C=C/C=C(\C)CCC=C(C)C.[H]O[H]
Status: approved, chemically balanced.
Cross-references: MetaCyc RXN-10643; KEGG R07519

Enzymes curated in Swiss-Prot (4 proteins, 4 organisms):
- Rhodobacter capsulatus (strain ATCC BAA-309 / NBRC 16581 / SB1003): crtC, Acyclic carotenoid 1,2-hydratase (P17058; experimental; PMID:12745254)
- Rubrivivax gelatinosus (Rhodocyclus gelatinosus) (Rhodopseudomonas gelatinosa): crtC, Acyclic carotenoid 1,2-hydratase (P95619; experimental; PMID:12745254, PMID:21590288)
- Thiocapsa roseopersicina: crtC, Acyclic carotenoid 1,2-hydratase (Q7X3G5; experimental; PMID:21590288)
- Cereibacter sphaeroides (strain ATCC 17023 / DSM 158 / JCM 6121 / CCUG 31486 / LMG 2827 / NBRC 12203 / NCIMB 8253 / ATH 2.4.1.) (Rhodobacter sphaeroides): crtC, Acyclic carotenoid 1,2-hydratase (Q01670)

Literature: PMID:21590288, PMID:12745254
